E3 ubiquitin-protein ligase DZIP3 (gene DZIP3, UniProt Q86Y13, HMDBP09329, locus 3q13.13); also called DAZ-interacting protein 3, RNA-binding ubiquitin ligase of 138 kDa, hRUL138

Organism: Homo sapiens
Type: enzyme
EC: 2.3.2.27
Location: Cytoplasm
General function: Involved in protein binding
Specific function: E3 Ubiquitin ligase proteins mediate ubiquitination and subsequent proteasomal degradation of target proteins. E3 ubiquitin ligases accept ubiquitin from an E2 ubiquitin- conjugating enzyme in the form of a thioester and then directly transfers the ubiquitin to targeted substrates. Able to specifically bind RNA
Domains: zf-C3HC4 (PF00097)

Pathways
Pyruvate metabolism (map00620)

Associated metabolites
Adenosine monophosphate; Pyrophosphate; Adenosine triphosphate; Phosphate

Gene Ontology
Function: protein binding; zinc ion binding; transition metal ion binding; ion binding; binding; metal ion binding; cation binding

References
PMID 14702039, PMID 15489334, PMID 9734811, PMID 12538761, PMID 12511597